MNXR164797: reaction in the MetaNetX namespace

Reaction: (4R,5R)-4,5-dihydroxycyclohex-2-ene-1-carbonyl-CoA (MNXM747784) = (5R)-5-hydroxycyclohexa-1,3-diene-1-carbonyl-CoA (MNXM819363) + H2O (WATER)
Mass and charge balanced.
Compounds:
- (4R,5R)-4,5-dihydroxycyclohex-2-ene-1-carbonyl-CoA (MNXM747784; chebi:144824), C28H40N7O19P3S, charge -4, SMILES CC(C)(COP(=O)([O-])OP(=O)([O-])OC[C@H]1O[C@@H](N2C=NC3=C2N=CN=C3N)[C@H](O)[C@@H]1OP(=O)([O-])[O-])[C@@H](O)C(=O)NCCC(=O)NCCSC(=O)C1C=C[C@@H](O)[C@H](O)C1
- (5R)-5-hydroxycyclohexa-1,3-diene-1-carbonyl-CoA (MNXM819363; metacycM:CPD-22106), C28H38N7O18P3S, charge -4, SMILES CC(C)(COP(=O)([O-])OP(=O)([O-])OC[C@H]1O[C@@H](N2C=NC3=C2N=CN=C3N)[C@H](O)[C@@H]1OP(=O)([O-])[O-])[C@@H](O)C(=O)NCCC(=O)NCCSC(=O)C1=CC=C[C@H](O)C1
- H2O (WATER; mnx:WATER), H2O, charge 0, SMILES [H]O[H]
EC numbers: 4.2.1.M28

The same reaction in each source database:
- MetaCyc RXN-20419: (4R,5R)-4,5-dihydroxycyclohex-2-ene-1-carbonyl-CoA => (5R)-5-hydroxycyclohexa-1,3-diene-1-carbonyl-CoA + H2O
